Organism: Mycolicibacterium paratuberculosis (strain ATCC BAA-968 / K-10) (Mycobacterium paratuberculosis)

Sub-pathway: L-valine from pyruvate
Step 2 of 4: Ketol-acid reductoisomerase (NADP(+)), gene ilvC (MAP_3036c), UniProt Q73VH7, EC 1.1.1.86
  (2R)-2,3-dihydroxy-3-methylbutanoate + NADP(+) = (2S)-2-acetolactate + NADPH + H(+) [RHEA:22068]
  (2R,3R)-2,3-dihydroxy-3-methylpentanoate + NADP(+) = (S)-2-ethyl-2-hydroxy-3-oxobutanoate + NADPH + H(+) [RHEA:13493]
  Cofactors: Mg(2+)
  Function: Involved in the biosynthesis of branched-chain amino acids (BCAA). Catalyzes an alkyl-migration followed by a ketol-acid reduction of (S)-2-acetolactate (S2AL) to yield (R)-2,3-dihydroxy-isovalerate. In the isomerase reaction, S2AL is rearranged via a Mg-dependent methyl migration to produce 3-hydroxy-3-methyl-2-ketobutyrate (HMKB). In the reductase reaction, this 2-ketoacid undergoes a metal-dependent reduction by NADPH to yield (R)-2,3-dihydroxy-isovalerate.
  Evidence for the pathway: by sequence model
Step 3 of 4: Dihydroxy-acid dehydratase, gene ilvD (MAP_3631c), UniProt Q73TT7, EC 4.2.1.9
  (2R)-2,3-dihydroxy-3-methylbutanoate => 3-methyl-2-oxobutanoate + H2O [RHEA:24809]
  (2R,3R)-2,3-dihydroxy-3-methylpentanoate => (S)-3-methyl-2-oxopentanoate + H2O [RHEA:27694]
  Cofactors: [2Fe-2S] cluster, Mg(2+)
  Evidence for the pathway: by sequence model

Pathway: L-valine biosynthesis (amino-acid biosynthesis) in Mycolicibacterium paratuberculosis (strain ATCC BAA-968 / K-10) (Mycobacterium paratuberculosis).
